Organism: Homo sapiens

Regulation collected from pathway and interaction resources:
- ADRM1+PSMA1+PSMA2+PSMA3+PSMA4+PSMA5+PSMA6+PSMA7+PSMB1+PSMB2+PSMB3+PSMB4+PSMB5+PSMB6+PSMB7+PSMC1+PSMC2+PSMC3+PSMC4+PSMC5+PSMC6+PSMD1+PSMD11+PSMD12+PSMD13+PSMD14+PSMD2+PSMD3+PSMD4+PSMD6+PSMD7+PSMD8+SEM1 complex inhibits [this complex] [SIGNOR; PMID 15571818]

Target: BRLF1+RPS27A
Identifier: complex of P03209_P62979